enviPath rule Xanthine derivative > Uric acid derivative: [H][c:1]1:[n;X2:2]:[c:8]2[n:12][c:11](=[O:14])[n:10][c:9](=[O:13])[c:7]2[n:4]1>>[H][n:2]1[c:8]2[n:12][c:11](=[O:14])[n:10][c:9](=[O:13])[c:7]2[n:4][c:1]1=O

[H][c:1]1:[n;X2:2]:[c:8]2[n:12][c:11](=[O:14])[n:10][c:9](=[O:13])[c:7]2[n:4]1
[H][n:2]1[c:8]2[n:12][c:11](=[O:14])[n:10][c:9](=[O:13])[c:7]2[n:4][c:1]1=O